Enkephalin, D-Penicillamine (2,5)-
Sus scrofa, Comparative Toxicogenomics Database, MeSH D020881

Interactions in context:
- Enkephalin, D-Penicillamine (2,5)- inhibits the reaction [AGT protein results in increased secretion of Aldosterone] (PMID 22100847)
- Enkephalin, D-Penicillamine (2,5)- inhibits the reaction [OPRD1 protein results in increased transport of Barium] (PMID 12031848)
